Organism: Macrococcoides caseolyticum (strain JCSC5402) (Macrococcus caseolyticus)

Sub-pathway: L-glutamate 5-semialdehyde from L-ornithine
Step 1 of 1: Ornithine aminotransferase, gene rocD (MCCL_0583), UniProt B9EAM9, EC 2.6.1.13
  a 2-oxocarboxylate + L-ornithine = L-glutamate 5-semialdehyde + an L-alpha-amino acid [RHEA:13877]
  Cofactors: pyridoxal 5'-phosphate
  Location: Cytoplasm
  Evidence for the pathway: by sequence model

Pathway: L-proline biosynthesis (amino-acid biosynthesis) in Macrococcoides caseolyticum (strain JCSC5402) (Macrococcus caseolyticus).
